Ortholog: S-adenosylmethionine uptake transporter
KEGG ortholog K15270
Symbol: sam

[Functional classification]
KEGG Orthology (KO) > Brite Hierarchies > Protein families: signaling and cellular processes > Transporters
Transporters > Other transporters > Electrochemical potential-driven transporters

[Cross-references]
COG: COG0697
TC: 2.A.7.3.7

[References]
Tucker AM et al. S-adenosylmethionine transport in Rickettsia prowazekii. J Bacteriol 185:3031-5 (2003) PMID:12730161
